Oxidative phosphorylation in Patiria pectinifera (Starfish) (Asterina pectinifera)

Class: Energy metabolism

Member: Cytochrome c oxidase subunit 1, gene COI, UniProt Q33820, EC 7.1.1.9
  4 Fe(II)-[cytochrome c] + O2 + 8 H(+)(in) => 4 Fe(III)-[cytochrome c] + 2 H2O + 4 H(+)(out) [RHEA:11436]
  Cofactors: heme, Cu cation
  Location: Mitochondrion inner membrane; Multi-pass membrane protein
  Evidence for the pathway: by similarity
